CYP4F12 (Cytochrome P450 4F12, Q9HCS2), Homo sapiens

Lipid metabolism enzyme curated in SwissLipids (SLP:000001652). Curated reactions: 9.

1. 1 (4Z,7Z,10Z,13Z,16Z,19Z)-docosahexaenoate + 1 FMNH2 + 1 O2 => 1 FMN + 1 19,20-epoxy-(4Z,7Z,10Z,13Z,16Z)-docosapentaenoate + 1 H+ + 1 H2O (RHEA:51081)
2. 1 (4Z,7Z,10Z,13Z,16Z,19Z)-docosahexaenoate + 1 O2 + 1 FMNH2 => 1 FMN + 1 H+ + 1 16,17-epoxy-(4Z,7Z,10Z,13Z,19Z)-docosapentaenoate + 1 H2O (RHEA:51085)
3. 1 (4Z,7Z,10Z,13Z,16Z,19Z)-docosahexaenoate + 1 O2 + 1 FMNH2 => 1 FMN + 1 13,14-epoxy-(4Z,7Z,10Z,16Z,19Z)-docosapentaenoate + 1 H2O + 1 H+ (RHEA:51089)
4. 1 O2 + 1 FMNH2 + 1 (4Z,7Z,10Z,13Z,16Z,19Z)-docosahexaenoate => 1 H2O + 1 H+ + 1 FMN + 1 10,11-epoxy-(4Z,7Z,13Z,16Z,19Z)-docosapentaenoate (RHEA:51093)
5. 1 (7Z,10Z,13Z,16Z,19Z)-docosapentaenoate + 1 FMNH2 + 1 O2 => 1 H+ + 1 19,20-epoxy-(7Z,10Z,13Z,16Z)-docosatetraenoate + 1 H2O + 1 FMN (RHEA:51097)
6. 1 O2 + 1 (7Z,10Z,13Z,16Z,19Z)-docosapentaenoate + 1 FMNH2 => 1 16,17-epoxy-(7Z,10Z,13Z,19Z)-docosatetraenoate + 1 FMN + 1 H+ + 1 H2O (RHEA:51101)
7. 1 O2 + 1 (7Z,10Z,13Z,16Z,19Z)-docosapentaenoate + 1 FMNH2 => 1 13,14-epoxy-(7Z,10Z,16Z,19Z)-docosatetraenoate + 1 FMN + 1 H+ + 1 H2O (RHEA:51105)
8. 1 O2 + 1 (7Z,10Z,13Z,16Z,19Z)-docosapentaenoate + 1 FMNH2 => 1 FMN + 1 H+ + 1 H2O + 1 10,11-epoxy-(7Z,13Z,16Z,19Z)-docosatetraenoate (RHEA:51109)
9. (5Z,8Z,11Z,14Z)-eicosatetraenoate + O2 + reduced-[NADPH--hemoprotein reductase] => 18-hydroxy-(5Z,8Z,11Z,14Z)-eicosatetraenoate + H2O + oxidized-[NADPH--hemoprotein reductase] + H+ (RHEA:39812)